MNXR162251: Phospholipase D (16:0/16:1(9Z)) (phosphatidylethanolamine)

Reaction: 1-hexadecanoyl-2-9-hexadecenoyl-sn-glycerol-3-phosphate (MNXM1093525) + ethanolamine (MNXM218) = Phosphatidylethanolamine(16:0/16:1(9Z)) (MNXM1093846) + H2O (WATER)
Not balanced or not checked.
Compounds:
- 1-hexadecanoyl-2-9-hexadecenoyl-sn-glycerol-3-phosphate (MNXM1093525; biggM:pa1601619Z)
- ethanolamine (MNXM218; chebi:57603), C2H8NO, charge 1, SMILES [NH3+]CCO
- Phosphatidylethanolamine(16:0/16:1(9Z)) (MNXM1093846; biggM:pe1601619Z)
- H2O (WATER; mnx:WATER), H2O, charge 0, SMILES [H]O[H]

The same reaction in each source database:
- BiGG PLDPE_PALM_HDE_c (Phospholipase D (16:0/16:1(9Z)) (phosphatidylethanolamine)): Ethanolamine + H+ + 1-hexadecanoyl-2-9-hexadecenoyl-sn-glycerol-3-phosphate = H2O H2O + Phosphatidylethanolamine(16:0/16:1(9Z))
